Organism: Mus musculus
Source: Phospho.ELM

Substrates and sites (1):
- Rela (Rela proto-oncogene, NFKB subunit): S276 VRVSMQLRRPSDRELSEPMEF; PMID 16135789

Kinase or kinase group: RSK-5
